phazolicin biosynthetic gene cluster from Rhizobium sp. Pop5 (MIBiG BGC0002144)

Organism: Rhizobium sp. Pop5 (NCBI taxon 1223565)
Biosynthetic class: ribosomal, RiPP (RiPP type LAP; precursor peptide phzA, core ATCARCDSSSRCGASGKSSGSASSIST)
Locus: NZ_AMCP01000684.1, positions 1464-6978. Evidence linking the locus to the compound: Knock-out studies
Annotation: completeness complete, quality questionable.

Compounds
phazolicin: bioactivity: antibacterial; structure evidence: Mass spectrometry; X-ray crystallography

Genes, in cluster order
phzE (RCCGEPOP_RS20745, WP_128623601.1; 590 aa, - strand): ABC transporter ATP-binding protein/permease. predicted role: transport
phzA (RCCGEPOP_RS37510, WP_164841440.1; 55 aa, + strand): precursor peptide
phzC (RCCGEPOP_RS20750, WP_008531782.1; 282 aa, + strand): McbB family protein. predicted role: biosynthetic, additional; domains TIGR04424
phzB (RCCGEPOP_RS20755, WP_008531784.1; 266 aa, + strand): azoline dehydrogenase. predicted role: biosynthetic; domains PF00881
phzD (RCCGEPOP_RS20760, WP_164841441.1; 374 aa, + strand): YcaO-domain-containing cyclodehydratase. predicted role: biosynthetic; mutant: no phazolicin biosynthesis; domains YcaO
phzR (RCCGEPOP_RS20765, WP_008531786.1; 152 aa, - strand): MucR family transcriptional regulator

References: PMID 31594941